sesaminol glucoside biosynthesis (MetaCyc pathway; reactions matched in BKMS-react)

1. (+)-sesamin + dioxygen + reduced two electron carrier = (+)-sesaminol + H2O + oxidized electron carrier
   enzyme:  (EC 1)
   note: natural substrates, generic
   ids: MetaCyc RXN-13817
2. UDP-alpha-D-glucose + (+)-sesaminol = (+)-sesaminol 2-O-beta-D-glucoside + UDP + H+
   enzyme:  (EC 2.4.1)
   note: natural substrates
   ids: MetaCyc RXN-13818
3. UDP-alpha-D-glucose + (+)-sesaminol 2-O-beta-D-glucoside = (+)-sesaminol 2-O-beta-D-gentiobioside + UDP + H+
   enzyme:  (EC 2.4.1)
   note: natural substrates
   ids: MetaCyc RXN-13819
4. UDP-alpha-D-glucose + (+)-sesaminol 2-O-beta-D-gentiobioside = (+)-sesaminol 2-O-beta-D-glucosyl (1->2)-O-[beta-D-glucosyl (1->6)]-beta-D-glucoside + UDP + H+
   enzyme:  (EC 2.4.1)
   note: natural substrates
   ids: MetaCyc RXN-13820
5. UDP-alpha-D-glucose + (+)-sesaminol 2-O-beta-D-gentiobioside = (+)-sesaminol 2-O-beta-D-gentiotrioside + UDP + H+
   enzyme:  (EC 2.4.1)
   note: natural substrates
   ids: MetaCyc RXN-13821
Gene names in square brackets are Swiss-Prot proteins with that EC number.